Organism: Homo sapiens
Source: DisGeNet, disease

Members (2):
1. DNAJB2, MME

Category: CHARCOT-MARIE-TOOTH DISEASE, AXONAL, TYPE 2T